IL1B (interleukin 1 beta)
Homo sapiens, CollecTRI2

Regulator class: other regulator or complex
Content: signed links from curated resources and from text mining of abstracts (ExTRI2); counts in brackets are statements of an increase or a decrease

Activated targets (15):
- SELE (selectin E): GOA
- DEPTOR (DEP domain containing MTOR interacting protein): GOA; PMID 29384235
- LGALS9 (galectin 9): GOA; PMID 23817958
- SERPINA3 (serpin family A member 3): SIGNOR (2 up, 0 down); PMID 11027208
- MMP3 (matrix metallopeptidase 3): GOA
- ADAM15 (ADAM metallopeptidase domain 15): GOA; PMID 29384235
- MC1R (melanocortin 1 receptor): SIGNOR (2 up, 0 down); PMID 9767234
- GCH1 (GTP cyclohydrolase 1): SIGNOR (2 up, 0 down); PMID 10435048
- ITGA2 (integrin subunit alpha 2): SIGNOR (2 up, 0 down); PMID 1744142
- YTHDC2 (YTH N6-methyladenosine RNA binding protein C2): GOA; PMID 21559518
- CTSK (cathepsin K): SIGNOR (2 up, 0 down); PMID 11920402
- HAS2 (hyaluronan synthase 2): GOA
- VCAM1 (vascular cell adhesion molecule 1): GOA; PMID 25327529
- CLDN1 (claudin 1): GOA; PMID 11090614
- IL6 (interleukin 6): SIGNOR (2 up, 0 down); PMID 32446778

Repressed targets (6):
- SCNN1A (sodium channel epithelial 1 subunit alpha): SIGNOR (0 up, 3 down); PMID 15755725
- GDF5 (growth differentiation factor 5): SIGNOR (0 up, 3 down); PMID 19818765
- KRT1 (keratin 1): SIGNOR (0 up, 3 down); PMID 17982242
- DIO1 (iodothyronine deiodinase 1): SIGNOR (0 up, 3 down); PMID 9397972
- ENPP1 (ectonucleotide pyrophosphatase/phosphodiesterase 1): SIGNOR (0 up, 3 down); PMID 7479785
- ITGA3 (integrin subunit alpha 3): SIGNOR (0 up, 3 down); PMID 1744142
